Organism: Bos taurus
Type: enzyme
EC: 2.4.1.170
General function: Carbohydrate transport and metabolism
Specific function: UDP-glucuronosyltransferases catalyze phase II biotransformation reactions in which lipophilic substrates are conjugated with glucuronic acid to increase water solubility and enhance excretion. They are of major importance in the conjugation and subsequent elimination of potentially toxic xenobiotics and endogenous compounds (By similarity).

Reactions
Ceramide (d18:1/18:0) => Galactosylceramide (d18:1/16:0)
Testosterone => Testosterone glucuronide
Uridine diphosphate glucuronic acid => Isovalerylglucuronide + Uridine 5'-diphosphate

Associated metabolites
Uridine diphosphate glucuronic acid

Pathways
Androgen and Estrogen Metabolism (SMP0087251); Porphyrin Metabolism (SMP0087243); Retinol Metabolism (SMP0087260); Sphingolipid Metabolism (SMP0087244); Starch and Sucrose Metabolism (SMP0087252)

Protein: UDP-glucuronosyltransferase 3A1 (gene UGT3A1, UniProt Q1LZI1, BMDBP00849)